Candidate Mus musculus genes, from OCR of the figure and alias matching: Cyp27a1, Cyp7b1, oh

Caption: Two major pathways are involved in bile acid synthesis. The neutral (or classic) pathway is controlled by cholesterol 7α-hydroxylase (CYP7A1) in the endoplasmic reticulum. The acidic (or alternative) pathway is controlled by sterol 27-hydroxylase (CYP27A1) in mitochondria. The sterol 12α-hydroxylase (CYP8B1) is required to synthesis of cholic acid (CA). The oxysterol 7α-hydroxylase (CYP7B1) is involved in the formation of chenodeoxycholic acid (CDCA) in acidic pathway. The neutral pathway is also able to form CDCA by CYP27A1.
Paper: Bile Acids are Nutrient Signaling Hormones. Huiping Zhou, et al. Steroids. ;0:62-68. PMC4073476, F2
Pathway figure: Bile Acids are Nutrient Signaling Hormones
